One subsystem of iNF517, a genome-scale metabolic model of Lactococcus lactis subsp. cremoris MG1363: 2 reactions and 2 genes.

1. Phosphoserine transaminase, EC 2.6.1.52
   3-Phosphohydroxypyruvate + L-Glutamate => 2-Oxoglutarate + O-Phospho-L-serine  (cytosol)
   Genes: LLMG_RS02940

2. Phosphoserine phosphatase (L-serine), EC 3.1.3.3
   H2O + O-Phospho-L-serine => Phosphate + L-Serine  (cytosol)
   Genes: LLMG_RS02950

Subsystem: Glycine and Serine Metabolism